4-Hydroxyphenyl-4-hydroxybenzoate
KEGG compound C18216

Properties:
- Formula: C13H10O4
- Exact mass: 230.0579
- Mol weight: 230.22

Reactions:
- 4,4'-Dihydroxybenzophenone <=> 4-Hydroxyphenyl-4-hydroxybenzoate (R09104, EC 1.14.-.-)
- 4-Hydroxyphenyl-4-hydroxybenzoate + H2O <=> 4-Hydroxybenzoate + Hydroquinone (R09105, EC 3.1.1.-)

Pathways:
- Bisphenol degradation (map00363)
- Microbial metabolism in diverse environments (map01120)

Cross-references:
- PubChem: 103061398
- NIKKAJI: J872.901H
